Oxidative stress response
Source: PANTHER, through Pathway Commons. Organism: Homo sapiens.
Genes (41): BCL2, DDIT3, DUSP1, DUSP10, DUSP12, DUSP13B, DUSP14, DUSP15, DUSP16, DUSP18, DUSP19, DUSP2, DUSP21, DUSP22, DUSP26, DUSP29, DUSP3, DUSP4, DUSP5, DUSP6, DUSP7, DUSP8, DUSP9, EEF2K, ELK1, JUN, MAP2K4, MAPK11, MAPK12, MAPK13, MAPK14, MAPK8, MAPK9, MAX, MEF2C, MKNK1, MKNK2, MYC, PLA2G4A, STYX, STYXL2
Pathway Commons derived these pairs by rule from the database's reactions. Any PMIDs belong to those reactions, and may not test the pair.

Binary relations derived from the pathway's reactions:
- DUSP1 changes the state of MAPK14, MAPK9 [PMID 21911040]; MAPK8 [PMID 21911040, 22171160].
- DUSP10 changes the state of MAPK14.
- MAP2K4 changes the state of MAPK13 [PMID 11460167, 12217523, 12620219, 14665666]; MAPK14 [PMID 7592586, 7693711, 7839144, 7914033, 7997261, 8622669 and 374 more]; MAPK8 [PMID 7600581, 7600582, 7652575, 7839144, 7992057, 8137421 and 302 more]; MAPK9 [PMID 7600581, 7600582, 7992057, 8878481, 9162092, 9305638 and 123 more].
- MAPK11 changes the state of EEF2K [PMID 12171600, 14709557, 15024086, 25670349]; MEF2C [PMID 9069290, 9858528, 9988769, 10330143, 10805738]; MKNK2, MYC.
- MAPK12 changes the state of EEF2K, MYC; MEF2C [PMID 9069290, 9858528, 9988769, 10330143, 10805738].
- MAPK13 changes the state of EEF2K [PMID 11500363, 12171600, 14709557, 15024086, 18337751, 25670349 and 1 more]; MYC.
- MAPK14 changes the state of EEF2K, MYC; MEF2C [PMID 9069290, 9384584, 9858528, 9988769, 10330143, 10805738 and 1 more]; MKNK1 [PMID 16982703, 17130135, 17590453, 17689282, 18299328, 19574459 and 3 more]; MKNK2 [PMID 18299328].
- MAPK8 changes the state of BCL2 [PMID 9312139, 9563469, 9735392, 9738012, 10567572, 10669763 and 42 more]; JUN [PMID 1496019, 1922387, 7600582, 7652575, 7737130, 7744008 and 198 more].
- MAPK9 changes the state of BCL2 [PMID 18412143]; JUN [PMID 1496019, 1922387, 7486667, 7600582, 7737130, 7744008 and 178 more].
- Each of DUSP1, DUSP10, DUSP12, DUSP13B, DUSP14, DUSP15, DUSP16, DUSP18, DUSP19, DUSP2, DUSP21, DUSP22, DUSP26, DUSP29, DUSP3, DUSP4, DUSP5, DUSP6, DUSP7, DUSP9, STYX, STYXL2 controls phosphorylation of MAPK11, MAPK12, MAPK13, MAPK14, MAPK8, MAPK9.
- DUSP8 controls phosphorylation of MAPK11, MAPK14 [PMID 8910287]; MAPK12, MAPK13, MAPK8, MAPK9.
- MAP2K4 controls phosphorylation of MAPK11, MAPK12, MAPK13 [PMID 11460167, 12217523, 12620219, 14665666]; MAPK14 [PMID 7592586, 7693711, 7839144, 7914033, 7997261, 8622669 and 374 more]; MAPK8 [PMID 7600581, 7600582, 7652575, 7839144, 7992057, 8137421 and 301 more]; MAPK9 [PMID 7600581, 7600582, 7992057, 8878481, 9162092, 9305638 and 122 more].
- MAPK11 controls phosphorylation of DDIT3 [PMID 8650547]; ELK1, MAX, MKNK1, MKNK2; MEF2C [PMID 9069290, 9858528]; PLA2G4A [PMID 8910365, 9468497, 10978317].
- Each of MAPK12, MAPK13 controls phosphorylation of DDIT3, ELK1, MAX, MEF2C, MKNK1, MKNK2, PLA2G4A.
- MAPK14 controls phosphorylation of DDIT3 [PMID 8650547]; ELK1 [PMID 8262053, 8688081, 8887554, 9130707, 10637505, 11145955 and 23 more]; MAX, MKNK2; MEF2C [PMID 9069290, 9384584, 9858528, 26660426]; MKNK1 [PMID 16982703, 17130135, 17590453, 17689282, 18299328, 19574459 and 3 more]; PLA2G4A [PMID 7592775, 7782348, 8381049, 8761473, 8910365, 9468497 and 1 more].
- MAPK8 controls phosphorylation of BCL2 [PMID 9312139, 9563469, 9735392, 9738012, 10567572, 10669763 and 40 more]; ELK1 [PMID 8586671]; JUN [PMID 1496019, 1922387, 7600582, 7652575, 7737130, 7744008 and 188 more].
- MAPK9 controls phosphorylation of BCL2, ELK1; JUN [PMID 1496019, 1922387, 7486667, 7600582, 7737130, 7744008 and 178 more].
- MKNK1 controls phosphorylation of PLA2G4A [PMID 8910365, 9468497, 10978317].
- MKNK2 controls phosphorylation of PLA2G4A.
- Found in complexes with one another: MAX, MYC [PMID 8224841, 8425218, 10611234, 12553908, 12584560, 14681455 and 2 more].